Organism: Homo sapiens

Regulation collected from pathway and interaction resources:
- HES5 (Transcription factor HES-5) represses transcription of [this gene product] [TransmiR; PMID 28344005]
- SPI1 (Transcription factor PU.1) induces transcription of [this gene product] [TransmiR; PMID 21730352]
- STAT6 (Signal transducer and activator of transcription 6) induces transcription of [this gene product] [TransmiR; PMID 27245778]

Target: hsa-miR-342-5p
Identifier: MIMAT0004694